Polychlorinated biphenyl degradation: steps and enzymes across species

Class: Xenobiotic degradation. Curated in 1 organisms.

Members:
- 4-hydroxy-2-oxovalerate aldolase 4 (EC 4.1.3.39, 4.1.3.43), 1 protein: (S)-4-hydroxy-2-oxopentanoate = acetaldehyde + pyruvate; (S)-4-hydroxy-2-oxohexanoate = propanal + pyruvate
- Acetaldehyde dehydrogenase 4 (EC 1.2.1.10, 1.2.1.87), 1 protein: acetaldehyde + NAD(+) + CoA = acetyl-CoA + NADH + H(+); propanal + NAD(+) + CoA = propanoyl-CoA + NADH + H(+)
